Lymphatic differentiation enabled by f2r Drer
GO-CAM causal activity model. Organism: Danio rerio.

Activities:
1. activity of f2r [PMID 34816109]
   is causally upstream of or within lymphatic endothelial cell differentiation [PMID 34816109]

Gene products: f2r